Ortholog: ADP-ribosylation factor-like protein 15
KEGG ortholog K17201
Symbol: ARL15

Functional classification:
KEGG Orthology (KO) > Brite Hierarchies > Protein families: signaling and cellular processes > GTP-binding proteins
GTP-binding proteins > Small (monomeric) G-proteins > Arf/Sar Family > Others

Genes in model organisms:
Homo sapiens (human): ARL15
Mus musculus (house mouse): Arl15
Rattus norvegicus (rat): Arl15
Danio rerio (zebrafish): arl15b, arl15a

References:
Richards JB et al. A genome-wide association study reveals variants in ARL15 that influence adiponectin levels. PLoS Genet 5:e1000768 (2009) doi:10.1371/journal.pgen.1000768
